Organism: Lactobacillus plantarum WCFS1
Source: CollecTF

Repressed targets (2):
- lp_3525: site TGTAAGGGCTATCA at NC_004567.2:3141954-3141967, CAT reporter gene assays, EMSA, Site directed mutagenesis, PMID 11934508; site TGTAAGGGCTATCA at NC_004567.2:3141954-3141967, Premethylation interference footprinting, Primer Extension assay, PMID 11425700
- lp_3589: site TGTAAGCGTTTGCT at NC_004567.2:3208201-3208214, Premethylation interference footprinting, Primer Extension assay, Visual sequence inspection, PMID 15175288

Regulon: CcpA regulon
Regulator gene: F9UQH6
